Goyazensolide
KEGG compound C09467

Properties:
  Formula: C19H20O7
  Exact mass: 360.1209
  Mol weight: 360.36

Classification:
  Phytochemical compounds > Terpenoids > Sesquiterpenoids (C15) > Germacrenes

Cross-references:
  CAS: 60066-35-5
  PubChem: 11658
  ChEBI: 5527
  KNApSAcK: C00003293
  J-GLOBAL: J18.209E
